IGF2R-PLAUR complex
Homo sapiens, CORUM

A direct interaction between uPA-R and M6P/IGFII-R is demonstrated. This binding is independent of the GPI part of uPA-R. The binding of M6P/IGFII-R to uPA-R is neither mediated nor inhibited by uPA. Experiments indicate that neither ligationof M6P/IGFII-R nor ligation of uPA-R prevents their mutual interaction.

Synonyms: MPRI-UPAR complex
Functions: insulin-like growth factor receptor binding
Cell line: U937 cells
Purification: coimmunoprecipitation
Reference: PMID 10092105

Subunits (2):
- PLAUR (plasminogen activator, urokinase receptor): Urokinase plasminogen activator surface receptor
- IGF2R (insulin like growth factor 2 receptor): Cation-independent mannose-6-phosphate receptor
